MNXR161575: Phospholipid: diacylglycerol acyltransferase (18:2(9Z,12Z)/16:0/16:1(9Z))

Reaction: 1,2-Diacyl-sn-glycerol(18:2(9Z,12Z)/16:0) (MNXM1091552) + Phosphatidylethanolamine(18:1(9Z)/16:1(9Z)) (MNXM1093877) = Triacylglycerol (18:2(9Z,12Z)/16:0/16:1(9Z)) (MNXM1094222) + 1-Oleoylglycerophosphoethanolamine (Delta 9) (MNXM9584)
Not balanced or not checked.

The same reaction in each source database:
- BiGG PLDAGAT_LNA_PALM_HDE_PE_13_c (Phospholipid: diacylglycerol acyltransferase (18:2(9Z,12Z)/16:0/16:1(9Z))): 1-Acyl-sn-glycero-3-phosphoethanolamine (n-C18:1) + Triacylglycerol (18:2(9Z,12Z)/16:0/16:1(9Z)) = 1,2-Diacyl-sn-glycerol(18:2(9Z,12Z)/16:0) + Phosphatidylethanolamine(18:1(9Z)/16:1(9Z))
